# adenosylmethionine decarboxylase
EC 4.1.1.50
Class: Lyases > Carbon-carbon lyases > Carboxy-lyases
Systematic name: S-adenosyl-L-methionine carboxy-lyase [S-adenosyl 3-(methylsulfanyl)propylamine-forming]
Also called: S-adenosylmethionine decarboxylase; S-adenosyl-L-methionine decarboxylase; S-adenosyl-L-methionine carboxy-lyase; S-adenosyl-L-methionine carboxy-lyase [(5-deoxy-5-adenosyl)(3-aminopropyl)methylsulfonium-salt-forming]

## Reaction
  S-adenosyl-L-methionine = S-adenosyl 3-(methylsulfanyl)propylamine + CO2

## Reactions in KEGG
  S-Adenosyl-L-methionine + H+ <=> S-Adenosylmethioninamine + CO2 (R00178)

## Substrates
  S-adenosyl-L-methionine

## Products
  S-adenosyl 3-(methylsulfanyl)propylamine; CO2

## Pathways
  Cysteine and methionine metabolism (map00270)
  Arginine and proline metabolism (map00330)
  Metabolic pathways (map01100)
  Biosynthesis of secondary metabolites (map01110)

## Comment
  The Escherichia coli enzyme contains a pyruvoyl group.

## Orthologs
  S-adenosylmethionine decarboxylase (speD, AMD1, K01611): human AMD1; budding yeast SPE2; Arabidopsis SAMDC, AT3G25570, AT5G15950, BUD2; E. coli speD

## History
  EC 4.1.1.50 created 1972

## References
  Anton DL and Kutny R. Escherichia coli S-adenosylmethionine decarboxylase. Subunit structure, reductive amination, and NH2-terminal sequences. J Biol Chem 262:2817-22 (1987) PMID:3546296
  Tabor CW. Adenosylmethionine decarboxylase. Methods Enzymol 5:756-760 (1962)
